SBML model, repository sybila/biodivine-boolean-models: Verlingue2016 - Signalling pathway that control S-phase entry and geroconversion - Boolean Model

Verlingue2016 - Signalling pathway that control S-phase entry and geroconversion - Boolean Model
This model is described in the article:
A comprehensive approach to the molecular determinants of lifespan using a Boolean model of geroconversion.
Verlingue L, Dugourd A, Stoll G, Barillot E, Calzone L, Londoño-Vallejo A.
Aging Cell 2016 Sep; :
Abstract:
Altered molecular responses to insulin and growth factors (GF) are responsible for late-life shortening diseases such as type-2 diabetes mellitus (T2DM) and cancers. We have built a network of the signaling pathways that control S-phase entry and a specific type of senescence called geroconversion. We have translated this network into a Boolean model to study possible cell phenotype outcomes under diverse molecular signaling conditions. In the context of insulin resistance, the model was able to reproduce the variations of the senescence level observed in tissues related to T2DM's main morbidity and mortality. Furthermore, by calibrating the pharmacodynamics of mTOR inhibitors, we have been able to reproduce the dose-dependent effect of rapamycin on liver degeneration and lifespan expansion in wild-type and HER2-neu mice. Using the model, we have finally performed an in silico prospective screen of the risk-benefit ratio of rapamycin dosage for healthy lifespan expansion strategies. We present here a comprehensive prognostic and predictive systems biology tool for human aging.


Species
- Insulin: levels 0-1; fixed
- GF: levels 0-1; fixed
- Senescence: levels 0-1
- G1_S: levels 0-1
- MAPK: levels 0-1
- p16: levels 0-1
- MDM2: levels 0-1
- p53: levels 0-1
- p21: levels 0-1
- AKT: levels 0-1
- mTORC1_S6K1: levels 0-1
- ATP: levels 0-1
- IRS_PIK3CA: levels 0-1
- AMPK: levels 0-1
- PTEN: levels 0-1
- TSC: levels 0-1
- MYC: levels 0-1
- CDK2: levels 0-1
- pRB: levels 0-1
- E2F1: levels 0-1
- PRC: levels 0-1
- Metabolism: levels 0-1
- PP2A: levels 0-1
- FOXO: levels 0-1
- PP1C: levels 0-1

Logical rules
- Senescence: level 1 if p16 = 0 and p21 = 1 and mTORC1_S6K1 = 1 or p16 = 1; otherwise 0
   inputs: p16 (activates), p21 (activates), mTORC1_S6K1 (activates)
- G1_S: level 1 if p21 = 0 and CDK2 = 1 and E2F1 = 1 and Metabolism = 1; otherwise 0
   inputs: p21 (inhibits), CDK2 (activates), E2F1 (activates), Metabolism (activates)
- MAPK: level 1 if GF = 1 and PP2A = 0; otherwise 0
   inputs: GF (activates), PP2A (inhibits)
- p16: level 1 if MAPK = 1 and p53 = 0 and E2F1 = 0 and PRC = 0; otherwise 0
   inputs: MAPK (activates), p53 (inhibits), E2F1 (inhibits), PRC (inhibits)
- MDM2: level 1 if p16 = 0 and p53 = 0 and AKT = 1 and mTORC1_S6K1 = 0 and MYC = 0 and E2F1 = 0 or p16 = 0 and p53 = 1 and mTORC1_S6K1 = 0 and MYC = 0 and E2F1 = 0 or p16 = 1 and mTORC1_S6K1 = 0 and MYC = 0 and E2F1 = 0; otherwise 0
   inputs: p16 (activates), p53 (activates), AKT (activates), mTORC1_S6K1 (inhibits), MYC (inhibits), E2F1 (inhibits)
- p53: level 1 if MDM2 = 0; otherwise 0
   inputs: MDM2 (inhibits)
- p21: level 1 if p53 = 0 and AKT = 0 and MYC = 0 and FOXO = 1 or p53 = 1 and AKT = 0 and MYC = 0; otherwise 0
   inputs: p53 (activates), AKT (inhibits), MYC (inhibits), FOXO (activates)
- AKT: level 1 if IRS_PIK3CA = 0 and PTEN = 0 and CDK2 = 1 and PP2A = 0 or IRS_PIK3CA = 1 and PTEN = 0 and PP2A = 0; otherwise 0
   inputs: IRS_PIK3CA (activates), PTEN (inhibits), CDK2 (activates), PP2A (inhibits)
- mTORC1_S6K1: level 1 if AMPK = 0 and TSC = 0; otherwise 0
   inputs: AMPK (inhibits), TSC (inhibits)
- ATP: level 1 if Metabolism = 1; otherwise 0
   inputs: Metabolism (activates)
- IRS_PIK3CA: level 1 if Insulin = 1 and mTORC1_S6K1 = 0; otherwise 0
   inputs: Insulin (activates), mTORC1_S6K1 (inhibits)
- AMPK: level 1 if p53 = 1 and ATP = 0; otherwise 0
   inputs: p53 (activates), ATP (inhibits)
- PTEN: level 1 if p53 = 1 and AKT = 0; otherwise 0
   inputs: p53 (activates), AKT (inhibits)
- TSC: level 1 if MAPK = 0 and AKT = 0 and AMPK = 1; otherwise 0
   inputs: MAPK (inhibits), AKT (inhibits), AMPK (activates)
- MYC: level 1 if MAPK = 1 and p53 = 0 and mTORC1_S6K1 = 1 and E2F1 = 1; otherwise 0
   inputs: MAPK (activates), p53 (inhibits), mTORC1_S6K1 (activates), E2F1 (activates)
- CDK2: level 1 if p21 = 0 and mTORC1_S6K1 = 1 and MYC = 0 and E2F1 = 1 or p21 = 0 and mTORC1_S6K1 = 1 and MYC = 1; otherwise 0
   inputs: p21 (inhibits), mTORC1_S6K1 (activates), MYC (activates), E2F1 (activates)
- pRB: level 1 if CDK2 = 0; otherwise 0
   inputs: CDK2 (inhibits)
- E2F1: level 1 if GF = 0 and MYC = 1 and pRB = 0 and E2F1 = 1 or GF = 1 and pRB = 0 and E2F1 = 1; otherwise 0
   inputs: GF (activates), MYC (activates), pRB (inhibits), E2F1 (activates)
- PRC: level 1 if AKT = 0 and MYC = 1; otherwise 0
   inputs: AKT (inhibits), MYC (activates)
- Metabolism: level 1 if MAPK = 0 and AKT = 0 and mTORC1_S6K1 = 1 and PP1C = 1 or MAPK = 0 and AKT = 1 and mTORC1_S6K1 = 1 or MAPK = 1 and AKT = 0 and PP1C = 1 or MAPK = 1 and AKT = 1; otherwise 0
   inputs: MAPK (activates), AKT (activates), mTORC1_S6K1 (activates), PP1C (activates)
- PP2A: level 1 if mTORC1_S6K1 = 0; otherwise 0
   inputs: mTORC1_S6K1 (inhibits)
- FOXO: level 1 if MAPK = 0 and p16 = 0 and AKT = 0 and AMPK = 0 and Metabolism = 1 or MAPK = 0 and p16 = 0 and AKT = 0 and AMPK = 1 or MAPK = 0 and p16 = 1 and AKT = 0; otherwise 0
   inputs: MAPK (inhibits), p16 (activates), AKT (inhibits), AMPK (activates), Metabolism (activates)
- PP1C: level 1 if MAPK = 0 and AKT = 1 or MAPK = 1; otherwise 0
   inputs: MAPK (activates), AKT (activates)